TRPA1 (Homo sapiens): relations recorded in Comparative Toxicogenomics Database
Gene-to-gene relations here were derived automatically, often by joining two papers through a shared chemical. They need not mean that one gene acts on the other.

TRPA1 catalyses a step that precedes the step catalysed by PTH [PMID 15891005, 17314320, 17684094, 19507004]; VDR [PMID 15883634, 16048257, 17314320, 17684094, 19507004].
TRPA1 changes the state of ALG2 [PMID 17314320, 17684094, 18997320, 19507004]; ALOX5 [PMID 7577949, 17314320, 17684094, 19507004]; ALPP [PMID 16815919, 17314320, 17684094, 19507004]; ANXA5 [PMID 11578147, 16076491, 17314320, 17684094, 19507004]; AOC1 [PMID 12072962, 17314320, 17684094, 19507004]; BID [PMID 17314320, 17684094, 19284563, 19507004]; CALM1 [PMID 1309948, 2457808, 2844759, 5961668, 6122609, 6218823 and 69 more]; CAPN1 [PMID 17314320, 17684094, 19507004, 31398423]; CASR [PMID 17314320, 17684094, 19507004]; CDK5R1 [PMID 17314320, 17684094, 18242949, 19507004]; CP [PMID 17242517, 17314320, 17684094, 19507004]; F8 [PMID 11513607, 17314320, 17684094, 19507004]; GABBR1 [PMID 15627515, 17314320, 17684094, 19507004]; GABBR2 [PMID 15627515, 17314320, 17684094, 19507004]; GAST [PMID 9277405, 17314320, 17684094, 19507004]; IL1B [PMID 17314320, 17684094, 19507004, 21320518]; IL2 [PMID 17314320, 17684094, 19507004, 21320518]; ITGB1BP2 [PMID 17314320, 17684094, 19507004, 23184943]; ITIH1 [PMID 16768462, 17314320, 17684094, 19507004]; ITIH2 [PMID 16768462, 17314320, 17684094, 19507004]; MAPK1 [PMID 23994502]; MAPK3 [PMID 23994502]; MARCO [PMID 17314320, 17684094, 18836211, 19507004]; MGP [PMID 17314320, 17684094, 18369157, 19507004]; MMP2 [PMID 17314320, 17684094, 19507004, 22314268].
TRPA1 changes the state of MMP9 [PMID 17314320, 17684094, 19507004, 22314268]; OCLN [PMID 11054866, 17314320, 17684094, 19507004]; PCDH19 [PMID 17314320, 17684094, 18469813, 19507004]; PRL [PMID 6197504, 17314320, 17684094, 19507004]; PRLR [PMID 6197504, 17314320, 17684094, 19507004]; PTK2 [PMID 10640419, 11054866, 17314320, 17684094, 19507004, 29803841]; RYR1 [PMID 15381065, 15628869, 17314320, 17684094, 19507004]; S100A13 [PMID 16766622, 17314320, 17684094, 19507004]; S100A2 [PMID 17239974, 17314320, 17684094, 19507004]; S100A8 [PMID 17050004, 17314320, 17684094, 19507004]; S100A9 [PMID 17050004, 17314320, 17684094, 19507004]; SOD1 [PMID 17314320, 17684094, 19507004]; SUGT1 [PMID 17314320, 17684094, 19507004, 23184943]; TJP1 [PMID 11054866, 17314320, 17684094, 19507004]; TNFAIP6 [PMID 16768462, 17314320, 17684094, 19507004]; TNNC1 [PMID 1309948, 2457808, 2844759, 5961668, 6218823, 8107964 and 54 more]; UMOD [PMID 17314320, 17684094, 19507004, 35263610]; WNT5A [PMID 17314320, 17684094, 19507004, 24658506].
TRPA1 controls expression of MYOG [PMID 30074247].
TRPA1 has its expression controlled by NOG [PMID 27188386].
TRPA1 has its state changed by GSTT1 [PMID 16949064, 21591660]; SLC10A1 [PMID 27129696, 32209977].
TRPA1 is affected by 1,2-dibutyrin [PMID 29198882]; 1,2-naphthoquinone [PMID 21591660]; 1-naphthol [PMID 29658714]; 1-nitronaphthalene [PMID 21591660]; 2,3-Dicresol [PMID 29658714]; 2,4-di-tert-butylphenol [PMID 21591660, 29658714]; 2,4-xylenol [PMID 29658714]; 2,5-xylenol [PMID 29658714]; 2,6-Dimethylphenol [PMID 29658714]; 2-Ethylphenol [PMID 29658714]; 2-Methoxy-4-methylphenol [PMID 29658714]; 2-ethylhexan-1-ol [PMID 27545873]; 3,4-xylenol [PMID 29658714]; 3,5-xylenol [PMID 29658714]; 3-Ethylphenol [PMID 29658714]; 4-ethylphenol [PMID 29658714]; 4-hydroxynon-2-enal [PMID 17684094, 21689654]; 8-Br-cAMP [PMID 22079614]; Agathic acid [PMID 23541125]; CGP 52608 [PMID 28238834]; Cannabichromene [PMID 31096838]; Cannabidivarin [PMID 30074247, 31096838]; Cannabinol [PMID 31096838]; Dasatinib [PMID 20579391]; Dithiothreitol [PMID 28790335].
TRPA1 is affected by Lasiocarpine [PMID 32234424]; N(alpha)-methyl-L-tryptophan [PMID 31054353]; N-acetyl-1,4-benzoquinone imine [PMID 20720158]; S-(1,2-dichlorovinyl)-L-cysteine [PMID 35811015]; acetophenone [PMID 27545873]; acrolein [PMID 17684094, 18568077, 20601631, 21591660, 22791718, 34271065]; aflatoxin B1 [PMID 22100608, 32234424]; allyl isothiocyanate [PMID 15046718, 17314320, 20797863, 21689654, 22791718, 22935519 and 8 more]; benzene [PMID 21591660]; benzo[a]pyrene [PMID 27901495, 32234424]; benzo[a]pyrene diol epoxide I [PMID 20382639]; bis(2-chloroethyl) sulfide [PMID 27738742, 36371551, 36693442]; buta-1,3-diene; cadmium atom [PMID 35301059]; cannabidiol [PMID 27918106, 30074247]; cannabidiolic acid [PMID 31096838]; capsaicin [PMID 29054683]; carvacrol [PMID 16617338, 19135721, 22791718, 22935519]; cinnamaldehyde [PMID 15046718, 17237762, 20720158, 21353389, 21689654, 22791718 and 4 more]; citronellal [PMID 20797863, 25827167, 26447139]; coniferyl aldehyde [PMID 23541125]; dibutyl phthalate [PMID 22935519]; dorsomorphin [PMID 27188386]; edelfosine [PMID 17571167]; entinostat [PMID 27188386].
TRPA1 is affected by fluorescein 5-isothiocyanate; formaldehyde [PMID 19847360, 21591660]; glutathione [PMID 23541125, 30945539]; hydrogen sulfide [PMID 18031925]; hydroquinone [PMID 21591660, 28790335]; lipopolysaccharide [PMID 35811015]; menadione [PMID 21591660]; methylglyoxal [PMID 22863862]; nonivamide [PMID 36847817]; ozone [PMID 20008466]; p-methoxybenzaldehyde [PMID 21591660]; phorbol 13-acetate 12-myristate [PMID 36847817]; picrocrocin [PMID 30636360]; ruthenium red [PMID 17684094, 23994502]; safranal [PMID 30636360]; tributyrin [PMID 29198882]; trichostatin A [PMID 24935251]; valproic acid [PMID 23179753, 24383497, 24935251, 26272509, 27188386, 28001369 and 1 more].
TRPA1 is in a complex with RORA.